MNXR156422: Exchange of 5Alpha-Pregnane-3, 20-Dione

Reaction: 5alpha-pregnane-3,20-dione [side 1] = 5alpha-pregnane-3,20-dione [side 2]
Mass and charge balanced. Transport between compartments.
Compounds:
- 5alpha-pregnane-3,20-dione (MNXM726449; chebi:28952), C21H32O2, charge 0, SMILES CC(=O)[C@H]1CC[C@H]2[C@@H]3CC[C@H]4CC(=O)CC[C@]4(C)[C@H]3CC[C@]12C

The same reaction in each source database:
- BiGG EX_C03681_e (Exchange of 5Alpha-Pregnane-3, 20-Dione): 5alpha-Pregnane-3,20-dione [model boundary] = 5alpha-Pregnane-3,20-dione [extracellular]
